SCN1A (sodium channel, voltage-gated, type I, alpha subunit)
Signalling relations curated in SPIKE. Organism: Homo sapiens.

- Upstream: HDAC1-LSD1-COREST inhibits (-) SCN1A by transcription regulation [Ouyang 2009, PMID 19394292]
- Upstream: KDM1A inhibits (-) SCN1A [Shi 2004, PMID 15620353]